Selenocysteinyl-tRNA(Sec) biosynthesis in Methanococcus maripaludis (strain C6 / ATCC BAA-1332)

Class: Aminoacyl-tRNA biosynthesis

Sub-pathway: L-seryl-tRNA(Sec) from L-serine and tRNA(Sec)
Step 1 of 1: Type-2 serine--tRNA ligase, gene serS (MmarC6_1776), UniProt A9AB64, EC 6.1.1.11
  tRNA(Ser) + L-serine + ATP = L-seryl-tRNA(Ser) + AMP + diphosphate + H(+) [RHEA:12292]
  tRNA(Sec) + L-serine + ATP = L-seryl-tRNA(Sec) + AMP + diphosphate + H(+) [RHEA:42580]
  Cofactors: Zn(2+)
  Location: Cytoplasm
  Function: Catalyzes the attachment of serine to tRNA(Ser). Is also able to aminoacylate tRNA(Sec) with serine, to form the misacylated tRNA L-seryl-tRNA(Sec), which will be further converted into selenocysteinyl-tRNA(Sec).
  Evidence for the pathway: by sequence model
